MAPK1 (mitogen-activated protein kinase 1)
Cricetulus griseus, PhosphoSitePlus kinase-substrate dataset

Notation: residue and position, then seven residues on each side, with modifiable residues in lower case

Substrates (1):
- Cad (carbamoyl-phosphate synthetase 2, aspartate transcarbamylase, and dihydroorotase): T456 KVYFLPItPHYVTQV (in vitro, human kinase)
